Cell type: Micropylar endosperm, seed
Species: Arabidopsis_thaliana
Database: GreenCells
Tissue: seed

Published markers (2):
- AT2G27380: EPR1; PCMDB
- AT5G66460: MAN7; PCMDB
